Text mining of the figure suggests these Homo sapiens genes: JAK1, PTEN, PDK1, STK11, MTOR, TSC2, TSC1, GSK3B, BAD, HIF1A, MDM2, CCND1, PDGFB, TGFA, EPO, CDK6, CDK4

Caption: Downstream targets of AKT are involved in cell growth, angiogenesis, cell metabolism, protein synthesis, and suppression of apoptosis directly or via the activation of mTOR. Activation of the PI3K/AKT pathway can occur through the binding of the SH2-domains of p85, the regulatory subunit of PI3K, to phosphotyrosine residues of activated RTKs such as EGFR. Alternatively, activation can occur via binding of PI3K to activated RAS. Mutation and more commonly, amplification of PIK3CA, which encodes the catalytic subunit of phosphatidylinositol 3-kinase (PI3K), occurs most commonly in squamous cell carcinomas,,,. AKT, a serine/threonine kinase that acts downstream from PI3K can also have mutations that lead to pathway activation. One of the primary effectors of AKT is mTOR, a serine/threonine kinase involved in regulating proliferation, cell cycle progression, mRNA translation, cytoskeletal organization, and survival. The tumor suppressor PTEN, which negatively regulates the PI3K/AKT pathway via phosphatase activity on phosphatidylinositol 3,4,5-trisphosphate (PIP3), a product of PI3K is commonly suppressed in lung cancer by inactivating mutations or loss of expression,.
Paper: Molecular Biology of Lung Cancer: Clinical Implications. Jill E. Larsen, et al. Clin Chest Med. ;32(4):703-740. PMC3367865, Figure 4
Pathway figure: Molecular Biology of Lung Cancer: Clinical Implications
